Caption: Crosstalk of the CBM complex/NF-κB and MAPK/P27 signaling pathways Tregs contributes to the TME. Ligand binding to TCR of Tregs, HIF-1α and IL-6 are produced via activating the CBM complex/NF-κB signaling pathway. In turn, Treg proliferation and migration are promoted by HIF-1α and IL-6 through the MAPK/CDK4/6/Rb and STAT3/SIAH2/P27 signaling pathways, respectively.
Paper: Crosstalk between the CBM complex/NF-κB and MAPK/P27 signaling pathways of regulatory T cells contributes to the tumor microenvironment. Tongbing Qi, et al. Front Cell Dev Biol. 2022;10:911811. PMC9343696, F3
Pathway figure: Crosstalk between the CBM complex/NFKB and MAPK/P27 signaling pathways of regulatory T cells contributes to the tumor microenvironment
